ATG27 (SGD:S000003714)
GO-CAM causal activity model. Organism: Saccharomyces cerevisiae S288C.

Annotated activities:
- ATG27 acts in protein localization to phagophore assembly site [PMID 17135291]
- ATG27 acts in macroautophagy [PMID 25557545]
- ATG27 acts in autophagosome assembly [PMID 17135291]
- ATG27 acts in pexophagy [PMID 17135291]
- ATG27 acts in cytoplasm to vacuole targeting by the Cvt pathway [PMID 17135291]
- ATG27 acts in vesicle organization [PMID 12186856]
- ATG27 has phosphatidylinositol-3-phosphate binding [PMID 12186856]
Other statements:
- ATG27 (located in fungal-type vacuole) [PMID 26928762]
- ATG27 (located in mitochondrion) [PMID 17135291]
- ATG27 (located in phagophore assembly site) [PMID 17135291]
- ATG27 (located in trans-Golgi network) [PMID 16107716]
- ATG27 (located in vacuolar membrane) [PMID 25557545]